MNXR177666: alpha-xylosidase

Reaction: alpha-D-xylose (MNXM146363) = Xylan (MNXM9242) + H2O (WATER)
Not balanced or not checked.
EC numbers: 3.2.1.177 (alpha-D-xyloside xylohydrolase)

The same reaction in each source database:
- ModelSEED rxn26087 (alpha-xylosidase; RXN0-5001.c; alpha-D-xyloside xylohydrolase): H2O + Xylans = alpha-D-Xylose
